Caption: A simplified metabolic scheme and signal transduction pathway for ABA and H2O2 in the leaves of pumpkin-grafted cucumber seedlings exposed to 80 mM Ca(NO3)2. The model is based on the results presented here. The red arrow (dotted line) indicates possible metabolic pathways in our experiment.
Paper: Abscisic Acid-Induced H2O2 Accumulation Enhances Antioxidant Capacity in Pumpkin-Grafted Cucumber Leaves under Ca(NO3)2 Stress. Sheng Shu, et al. Front Plant Sci. 2016;7:1489. PMC5043297, F9
Pathway figure: A simplified metabolic scheme and signal transduction pathway for ABA and H2O2 in the leaves of pumpkin-grafted cucumber seedlings exposed to 80 mM Ca(NO3)2
